Automatic matches of the figure's words to Homo sapiens gene names (unchecked): CGAS, KEAP1, IL33, IL25, NLRP3, CXCL12, CCL2, MIF, COPD

Caption: Ozone-mediated effects on intracellular pathways involved in cell injury and inflammation. Overview of the effects of ozone in in vitro and in vivo models. The biphasic response to ozone starts with an immediate intracellular reactive oxygen species (ROS) and inflammation independent phase that is induced by extracellular oxidative stress. ROS induces membrane damage with changes in cell membrane integrity, disruption of tight junctions, epithelial cell stress, and death. Inflammatory mediators including IL-25 and IL-33 are released and attract innate immune cells such as natural killer (NK) cells and innate lymphoid type 2 (ILC2) cells. Cell death and release of dsDNA can induce an interferon (IFN) inflammation response via the cGAS/STING pathway. Processes activated during the intracellular ROS and inflammation-dependent phase of the effects of ozone include transcription factor-mediated inflammatory response and the activation of the antioxidant defense mechanism. Several inhibitors have been shown to prevent or treat the pro-inflammatory gene expression and subsequently inhibit the inflammatory response, including the JNK inhibitor, SP600125, and the p38 MAPK inhibitor, SD282. In addition, activation of the endogenous antioxidant defense system involving HADC2, Keap1, and Nrf2 may be sufficient to counteract the oxidant stress during acute ozone exposure but may be overwhelmed during chronic ozone exposure. Treatment with the antioxidant N-acetylcysteine (NAC) also reduces the inflammatory response, by scavenging of intracellular ROS with subsequent reduction of cytokine and chemokine production. Mitochondrial oxidative stress and mitochondrial dysfunction contribute to apoptotic processes and the activation of the NLRP3 inflammasome further enhancing the inflammatory response. Several treatment strategies targeting the mitochondria have been able to reduce or prevent the mitochondrial oxidative-induced dysfunction. These include several mitochondrial-targeted antioxidants such as MitoQ, MitoTEMPO, and SS-31. In addition, stem cell therapy with induced pluripotent stem cell-derived mesenchymal stem cells (iPSC-MSCs) prevented ozone-induced mitochondrial dysfunction and inflammation which may result from direct interaction and mitochondrial transfer between the iPSC-MSCs and airway cells. Treatment with the caspase-1 inhibitor VX765 and hydrogen sulfide (H2S) prevent the activation of the inflammasome and reduces inflammation and mitochondrial oxidative stress. The MIF inhibitor ISO-1 blocks the ozone exposure induced inflammation and airway hyperreactivity and might have an impact on the corticosteroid insensitivity present in chronic ozone exposed lungs. Corticosteroids reduce inflammation induced by acute ozone exposures but fail to affect these processes in the steroid insensitive chronic ozone exposed lung. The ozone exposure driven intracellular processes contribute to the inflammatory cytokine and chemokine production, immune cell recruitment, and eventually the development of airway hyperreactivity, airway obstruction, airway remodeling, emphysema, autoimmunity, and steroid insensitivity which are hallmarks of COPD. cGAS, cyclic GMP-AMP synthase; COPD, chronic obstructive pulmonary disease; dsDNA, double stranded DNA; H2S, hydrogen sulfide; HDAC2, histone deacetylase 2; HIF-1α, hypoxia inducible factor subunit 1α; IFN, interferon; IL, interleukin; ILC2, innate lymphoid cells type 2; iPSC-MSC, induced pluripotent stem cell-derived mesenchymal stem cell; ISO-1, (S,R)3-(4-hydroxyphenyl)-4,5-dihydro-5-isoxazole acetic acid methyl ester; Keap1, Kelch-like ECH associated protein 1; MAPK, mitogen activated kinase; MKP-1, mitogen-activated protein kinase phosphatase-1; MIF, macrophage migration inhibitory factor; MKP-1, mitogen-activated protein kinase phosphatase-1; NAC, N-acetylcysteine; NFκB, nuclear factor κB; NK, natural killer cell; NLRP3, NACHT, LRR, and PYD domains-containing protein 3; Nrf2, nuclear factor (erythroid-derived 2)-like 2; ROS, reactive oxygen species; SD282, p38 MAPK inhibitor; SP600125, c-jun NH2 terminal kinase (JNK) inhibitor; SS-31, d-Arg-2', 6'-dimethyltyrosine-Lys-Phe-NH2 mitochondrial antioxidant; STING, stimulator of interferon genes; TNF-α, tumor necrosis factor -α; VX765, Belnacasan, caspase 1 inhibitor.
Paper: Oxidative Stress in Ozone-Induced Chronic Lung Inflammation and Emphysema: A Facet of Chronic Obstructive Pulmonary Disease. Coen H. Wiegman, et al. Front Immunol. 2020;11:1957. PMC7492639, Figure 1
Pathway figure: Ozone-mediated effects on intracellular pathways involved in cell injury and inflammation
